ModelSEED biochemistry: compounds

HMMF (cpd08327): formula C3H7NO2, charge 0, mass 89.0; SMILES CN(C=O)CO; InChIKey KOCFTADHOAAXFC-UHFFFAOYSA-N; synonyms N-Hydroxymethyl-N-methylformamide; KEGG C11488
NMF (cpd08328): formula C2H5NO, charge 0, mass 59.0; SMILES CNC=O; InChIKey ATHHXGZTWNVVOU-UHFFFAOYSA-N; synonyms N-Methylformamide; KEGG C11489
AMCC (cpd08329): formula C7H11N2O4S, charge -1, mass 219.0; SMILES CNC(=O)SC[C@H](NC(C)=O)C(=O)[O-]; InChIKey MXRPNYMMDLFYDL-YFKPBYRVSA-M; synonyms N-Acetyl-S-(N-methylcarbamoyl)cysteine; KEGG C11490
NOP (cpd08330): formula C13H11O3, charge -1, mass 215.0; SMILES CC(Oc1ccc2ccccc2c1)C(=O)[O-]; InChIKey HMIVVAPMRQMNAK-UHFFFAOYSA-M; synonyms 2-(2-Naphthalenyloxy)propanoic acid; 2-(2-Naphthoxy)propionic acid; KEGG C11491
NOPM (cpd08331): formula C14H14O3, charge 0, mass 230.0; SMILES COC(=O)C(C)Oc1ccc2ccccc2c1; InChIKey XPUKIATWMAOOFP-UHFFFAOYSA-N; synonyms 2-(2-Naphthoxy)propionic acid methyl ester; KEGG C11492
Carfentrazone (cpd08332): formula C13H9Cl2F3N3O3, charge -1, mass 382.0; SMILES Cc1nn(-c2cc(CC(Cl)C(=O)[O-])c(Cl)cc2F)c(=O)n1C(F)F; InChIKey YHKBGVDUSSWOAB-UHFFFAOYSA-M; KEGG C11493
Methyl 2-(4-isopropyl-4-methyl-5-oxo-2-imidazolin-2-yl)-p-toluate (cpd08333): formula C16H20N2O3, charge 0, mass 288.0; SMILES COC(=O)c1ccc(C)cc1C1=NC(=O)C(C)(C(C)C)N1; InChIKey FFCCBBNQPIMUJI-UHFFFAOYSA-N; KEGG C11494
Methyl 6-(4-isopropyl-4-methyl-5-oxo-2-imidazolin-2-yl)-m-toluate (cpd08334): formula C16H20N2O3, charge 0, mass 288.0; SMILES COC(=O)c1cc(C)ccc1C1=NC(=O)C(C)(C(C)C)N1; InChIKey TYIHVCIQMMTVHE-UHFFFAOYSA-N; KEGG C11495
3-Hydroxy-1H-quinolin-4-one (cpd08342): formula C9H7NO2, charge 0, mass 161.0; reaction: O2 + 3-Hydroxy-1H-quinolin-4-one <=> CO + Formylanthranilate (rxn03985)
3-Hydroxy-2-methyl-1H-quinolin-4-one (cpd08343): formula C10H9NO2, charge 0, mass 175.0; reaction: O2 + 3-Hydroxy-2-methyl-1H-quinolin-4-one <=> CO + N-Acetylanthranilate (rxn03986)
2,4.6-Trichloroanisole (cpd08349): formula C7H5Cl3O, charge 0, mass 210.0; SMILES COc1c(Cl)cc(Cl)cc1Cl; InChIKey WCVOGSZTONGSQY-UHFFFAOYSA-N; synonyms 1,3,5-Trichloro-2-methoxybenzene; 1,3,5-trichloro-2-methoxybenzene; 2,4,6-trichloroanisole; Methyl 2,4,6-trichlorophenyl ether; Tyrene; trichloroanisole; KEGG C11510; MetaCyc TRICHLOROANISOLE; ChEBI 19333; reaction: S-Adenosyl-L-methionine + 2,4,6-Trichlorophenol <=> S-Adenosyl-homocysteine + 2,4.6-Trichloroanisole (rxn04008)
L-threo-3-Hydroxyaspartate (cpd08350): formula C4H6NO5, charge -1, mass 148.0; SMILES [NH3+][C@H](C(=O)[O-])[C@H](O)C(=O)[O-]; InChIKey YYLQUHNPNCGKJQ-LWMBPPNESA-M; synonyms (2S,3S)-2-azaniumyl-3-hydroxybutanedioate; (3S)-3-hydroxy-L-aspartate; threo-3-hydroxy-L-aspartate; L-threo-beta-hydroxyaspartate; threo-3-Hydroxy-L-aspartate; KEGG C11511; MetaCyc THREO-3-HYDROXY-L-ASPARTATE; ChEBI 57251; reaction: L-threo-3-Hydroxyaspartate => NH3 + Oxaloacetate (rxn04011)
(E)-3-(Methoxycarbonyl)pent-2-enedioate (cpd08353): formula C7H6O6, charge -2, mass 186.0; SMILES COC(=O)/C(=C/C(=O)[O-])CC(=O)[O-]; InChIKey BRYKYSQCLNCYQW-DUXPYHPUSA-L; synonyms (2E)-3-(methoxycarbonyl)pent-2-enedioate; (2E)-3-(methoxycarbonyl)pent-2-enedioate dianion; (E)-3-carboxy-2-pentenedioate 6-methyl ester; E-3-carboxy-2-pentenedioate 6-methyl ester; monomethyl-ester-of-trans-aconitate; KEGG C11514; MetaCyc MONOMETHYL-ESTER-OF-TRANS-ACONITATE; ChEBI 57470; BiGG aconm; reaction: S-Adenosyl-L-methionine + trans-Aconitate <=> S-Adenosyl-homocysteine + (E)-3-(Methoxycarbonyl)pent-2-enedioate (rxn04016)
(E)-2-(Methoxycarbonylmethyl)butenedioate (cpd08354): formula C7H6O6, charge -2, mass 186.0; SMILES COC(=O)C/C(=C\C(=O)[O-])C(=O)[O-]; InChIKey MRNZYUAGJLJQAM-DUXPYHPUSA-L; synonyms (2E)-2-(2-methoxy-2-oxoethyl)but-2-enedioate; (2E)-2-(methoxycarbonylmethyl)but-2-enedioate dianion; (E)-2-(methoxycarbonylmethyl)but-2-enedioate; KEGG C11515; MetaCyc E-2-METHOXYCARBONYLMETHYLBUTENEDIOAT; ChEBI 57469; reaction: S-Adenosyl-L-methionine + trans-Aconitate <=> S-Adenosyl-homocysteine + (E)-2-(Methoxycarbonylmethyl)butenedioate (rxn04017)
Cyclohexyl isocyanide (cpd08357): formula C7H11N, charge 0, mass 110.0; SMILES [C-]#[N+]C1CCCCC1; InChIKey XYZMOVWWVXBHDP-UHFFFAOYSA-N; synonyms Cyclohexaneisonitrile; N-Cyclohexylisocyanide; N-cyclohexylnitrilium; N-cyclohexylnitrilium cation; N-methylidynecyclohexanaminium; cyclohexyl isocyanide cation; cyclohexyl-isocyanide; KEGG C11520; MetaCyc CYCLOHEXYL-ISOCYANIDE; ChEBI 58334; reaction: N-Cyclohexylformamide => H2O + Cyclohexyl isocyanide (rxn04023)
N-Carbamoyl-L-amino acid (cpd08363): formula C3H4N2O3R, charge -1, mass 117.0; SMILES *[C@H](NC(N)=O)C(=O)[O-]; synonyms N-Carbamoyl-L-2-amino acid; KEGG C11529; reaction: H2O + 2 H+ + N-Carbamoyl-L-amino acid <=> CO2 + NH3 + L-Amino acid (rxn06968)
1-Carbazol-9-yl-3-(3,5-dimethylpyrazol-1-yl)-propan-2-ol (cpd08378): formula C20H21N3O, charge 0, mass 319.0; SMILES Cc1cc(C)n(CC(O)Cn2c3ccccc3c3ccccc32)n1; InChIKey OMHHJCAKLOMROZ-UHFFFAOYSA-N; KEGG C11560
2-(4-Chloro-3,5-dimethylphenoxy)-N-(2-phenyl-2H-benzotriazol-5-yl)- acetamide (cpd08379): formula C22H19ClN4O2, charge 0, mass 406.0; SMILES Cc1cc(OCC(=O)Nc2ccc3nn(-c4ccccc4)nc3c2)cc(C)c1Cl; InChIKey SPTYBDFZJXCPIT-UHFFFAOYSA-N; synonyms 2-(4-Chloro-3,5-dimethylphenoxy)-N-(2-phenyl-2H-benzotriazol-5-yl)-acetamide; KEGG C11561
N-[2-(4-Chloro-phenyl)-acetyl]-N'-(4,7-dimethyl-quinazolin-2-yl)- guanidine (cpd08380): formula C19H18ClN5O, charge 0, mass 367.0; SMILES Cc1ccc2c(C)[nH]c(=NC(=N)NC(=O)Cc3ccc(Cl)cc3)nc2c1; InChIKey INZNPXHWACTNAT-UHFFFAOYSA-N; synonyms N-[2-(4-Chloro-phenyl)-acetyl]-N'-(4,7-dimethyl-quinazolin-2-yl)-guanidine; KEGG C11562
1-Benzyl-7,8-dimethoxy-3-phenyl-3H-pyrazolo[3,4-c]isoquinoline (cpd08381): formula C25H21N3O2, charge 0, mass 395.0; SMILES COc1cc2cnc3c(c(Cc4ccccc4)nn3-c3ccccc3)c2cc1OC; InChIKey PEWFNMCLKSQIOA-UHFFFAOYSA-N; KEGG C11563
N-(3-Benzooxazol-2-yl-4-hydroxy-phenyl)-2-p-tolyloxyacetamide (cpd08382): formula C22H18N2O4, charge 0, mass 374.0; SMILES Cc1ccc(OCC(=O)Nc2ccc(O)c(-c3nc4ccccc4o3)c2)cc1; InChIKey HPLQXQMAOFYMSV-UHFFFAOYSA-N; KEGG C11564
8-Allyl-2-phenyl-8H-1,3a,8-triaza-cyclopenta[a]indene (cpd08383): formula C18H15N3, charge 0, mass 273.0; SMILES C=CCn1c2ccccc2n2cc(-c3ccccc3)nc12; InChIKey SSXFTSIOKPEQLA-UHFFFAOYSA-N; KEGG C11565
3-(4-Chloro-benzyl)-5-(2-methoxy-phenyl)-[1,2,4]oxadiazole (cpd08384): formula C16H13ClN2O2, charge 0, mass 300.0; SMILES COc1ccccc1-c1nc(Cc2ccc(Cl)cc2)no1; InChIKey XARXXOJWHQUSIS-UHFFFAOYSA-N; KEGG C11566
2-Phenethylsulfanyl-5,6,7,8-tetrahydro-benzo[4,5]thieno[2,3- d]pyrimidin-4-ylamine (cpd08385): formula C18H19N3S2, charge 0, mass 341.0; SMILES Nc1nc(SCCc2ccccc2)nc2sc3c(c12)CCCC3; InChIKey SGJOGZCAZRQAMZ-UHFFFAOYSA-N; synonyms 2-Phenethylsulfanyl-5,6,7,8-tetrahydro-benzo[4,5]thieno[2,3-d]pyrimidin-4-ylamine; KEGG C11567
(5,12,13-Triaza-indeno[1,2-b]anthracen-13-yl)-acetic acid ethyl ester (cpd08386): formula C22H17N3O2, charge 0, mass 355.0; SMILES CCOC(=O)Cn1c2ccccc2c2nc3cc4ccccc4cc3nc21; InChIKey AKCPGFVZRKPWCP-UHFFFAOYSA-N; KEGG C11568
2,2'-(1-phenyl-1H-1,2,4-triazole-3,5-diyl)bis-phenol (cpd08387): formula C20H15N3O2, charge 0, mass 329.0; SMILES Oc1ccccc1-c1nc(-c2ccccc2O)n(-c2ccccc2)n1; InChIKey ZSVXKCSZMLMPBW-UHFFFAOYSA-N; KEGG C11569
2-(2-Chloro-phenyl)-5-(5-methylthiophen-2-yl)-[1,3,4]oxadiazole (cpd08388): formula C13H9ClN2OS, charge 0, mass 276.0; SMILES Cc1ccc(-c2nnc(-c3ccccc3Cl)o2)s1; InChIKey YYYQPKTVZBOSKG-UHFFFAOYSA-N; KEGG C11570
2-p-Tolyl-5,6,7,8-tetrahydrobenzo[d]imidazo[2,1-b]thiazole (cpd08389): formula C16H16N2S, charge 0, mass 268.0; SMILES Cc1ccc(-c2cn3c4c(sc3n2)CCCC4)cc1; InChIKey IMUKUMUNZJILCG-UHFFFAOYSA-N; KEGG C11571
6,8-Di-DMA-chrysin (cpd08390): formula C25H24O4, charge -2, mass 389.0; SMILES CC(C)=CCc1c([O-])c(CC=C(C)C)c2oc(-c3ccccc3)cc(=O)c2c1[O-]; InChIKey RGGJEENSFLRVRP-UHFFFAOYSA-L; synonyms 6,8-Di-(3,3-DMA)chrysin; 6,8-Di-(3,3-dimethylallyl)chrysin; KEGG C11573
6-Geranylchrysin (cpd08391): formula C25H24O4, charge -2, mass 390.0; SMILES CC(C)=CCC/C(C)=C/Cc1c([O-])cc2oc(-c3ccccc3)cc(=O)c2c1[O-]; InChIKey ZGOCQRKXVIGZMZ-SFQUDFHCSA-L; KEGG C11574
8-Geranylchrysin (cpd08392): formula C25H25O4, charge -1, mass 390.0; SMILES CC(C)=CCC/C(C)=C/Cc1c([O-])cc(O)c2c(=O)cc(-c3ccccc3)oc12; InChIKey LUWBCNVXYBOLTM-SFQUDFHCSA-M; KEGG C11575
6-(3,3-DMA)galangin (cpd08393): formula C20H16O5, charge -2, mass 337.0; SMILES CC(C)=CCc1c([O-])cc2oc(-c3ccccc3)c(O)c(=O)c2c1[O-]; InChIKey DLUFCWQGHRQRMG-UHFFFAOYSA-L; synonyms 6-(3,3-Dimethylallyl)galangin; KEGG C11576
3-Methylgalangin (cpd08394): formula C16H11O5, charge -1, mass 284.0; SMILES COc1c(-c2ccccc2)oc2cc([O-])cc(O)c2c1=O; InChIKey LYISDADPVOHJBJ-UHFFFAOYSA-M; synonyms 5,7-Dihydroxy-3-methoxy-2-phenyl-4H-1-benzopyran-4-one; KEGG C11577
8-(3,3-DMA)-3-methylgalangin (cpd08395): formula C21H19O5, charge -1, mass 351.0; SMILES COc1c(-c2ccccc2)oc2c(CC=C(C)C)c([O-])cc(O)c2c1=O; InChIKey OYPUUKBKGMMPPS-UHFFFAOYSA-M; synonyms 8-(3,3-Dimethylallyl)-3-methylgalangin; KEGG C11578
8-(1,1-DMA)-3-methylgalangin (cpd08396): formula C21H19O5, charge -1, mass 351.0; SMILES C=CC(C)(C)c1c([O-])cc(O)c2c(=O)c(OC)c(-c3ccccc3)oc12; InChIKey AFLRJCXCYQMRGE-UHFFFAOYSA-M; synonyms 8-(1,1-Dimethylallyl)-3-methylgalangin; KEGG C11579
8-(1,1-DMA)kaempferide (cpd08397): formula C21H19O6, charge -1, mass 367.0; SMILES C=CC(C)(C)c1c([O-])cc(O)c2c(=O)c(O)c(-c3ccc(OC)cc3)oc12; InChIKey ZETKATWNOCCPNF-UHFFFAOYSA-M; synonyms 8-(1,1)-DMA-kaempferide; 8-(1,1)-dimethylallyl-kaempferide; 8-(1,1-Dimethylallyl)kaempferide; 8-(1,1-dimethylallyl) kaempferide; KEGG C11580; MetaCyc CPD-14974
8-(1,1-DMA)galangin (cpd08398): formula C20H17O5, charge -1, mass 337.0; SMILES C=CC(C)(C)c1c([O-])cc(O)c2c(=O)c(O)c(-c3ccccc3)oc12; InChIKey VEXSVXVQCSMKRX-UHFFFAOYSA-M; synonyms 8-(1,1-Dimethylallyl)galangin; KEGG C11581
o-Chlorophenylhydrazine hydrochloride (cpd08399): formula C6H7Cl2N2, charge -1, mass 142.0; SMILES NNc1ccccc1Cl.[Cl-]; InChIKey ADODRSVGNHNKAT-UHFFFAOYSA-M; synonyms 2-Chlorophenylhydrazine hydrochloride; KEGG C11582
4-Glutathionyl cyclophosphamide (cpd08400): formula C17H29Cl2N5O8PS, charge -1, mass 564.0; SMILES [NH3+]C(CCC(=O)NC(CSC1CCOP(=O)(N(CCCl)CCCl)N1)C(=O)NCC(=O)[O-])C(=O)[O-]; InChIKey CXEDBYAXQXFDHD-UHFFFAOYSA-M; KEGG C11583; reaction: GSH + Aldophosphamide <=> H2O + 4-Glutathionyl cyclophosphamide (rxn11808)
1-Naphthyl glucuronide (cpd08403): formula C16H15O7, charge -1, mass 319.0; SMILES O=C([O-])[C@H]1O[C@@H](Oc2cccc3ccccc23)[C@H](O)[C@@H](O)[C@@H]1O; InChIKey KEQWBZWOGRCILF-JHZZJYKESA-M; synonyms alpha-Naphthyl-beta-D-glucuronide; KEGG C11586
BQ 123 (cpd08404): formula C31H41N6O7, charge -1, mass 609.0; SMILES CC(C)C[C@@H]1NC(=O)[C@@H](C(C)C)NC(=O)[C@@H]2CCCN2C(=O)[C@@H](CC(=O)[O-])NC(=O)[C@@H](Cc2c[nH]c3ccccc23)NC1=O; InChIKey VYCMAAOURFJIHD-PJNXIOHISA-M; synonyms Cyclo[D-trp-D-asp-L-pro-D-val-L-leu]; KEGG C11587
BQ 518 (cpd08406): formula C32H37N6O7S, charge -1, mass 649.0; SMILES CC(C)C[C@@H]1NC(=O)[C@@H](c2cccs2)NC(=O)[C@@H]2CCCN2C(=O)[C@@H](CC(=O)[O-])NC(=O)[C@@H](Cc2c[nH]c3ccccc23)NC1=O; InChIKey KXUDUVUGZWJNHV-QEXRHJMMSA-M; KEGG C11589
Beauvericin (cpd08407): formula C45H57N3O9, charge 0, mass 783.0; SMILES CC(C)C1OC(=O)C(Cc2ccccc2)N(C)C(=O)C(C(C)C)OC(=O)C(Cc2ccccc2)N(C)C(=O)C(C(C)C)OC(=O)C(Cc2ccccc2)N(C)C1=O; InChIKey GYSCAQFHASJXRS-UHFFFAOYSA-N; KEGG C11590
DIDS (cpd08408): formula C16H8N2O6S4, charge -2, mass 452.0; SMILES O=S(=O)([O-])c1cc(N=C=S)ccc1/C=C/c1ccc(N=C=S)cc1S(=O)(=O)[O-]; InChIKey YSCNMFDFYJUPEF-OWOJBTEDSA-L; synonyms 4,4'-Diisothiocyanostilbene-2,2'-disulfonic acid; 4,4'-diisothiocyanostilbene-2,2'-disulfonate; 4,4'-diisothiocyanostilbene-2,2'-disulfonic acid; KEGG C11591; MetaCyc CPD-8783
Diethyl pyrocarbonate (cpd08409): formula C6H10O5, charge 0, mass 162.0; SMILES CCOC(=O)OC(=O)OCC; InChIKey FFYPMLJYZAEMQB-UHFFFAOYSA-N; synonyms DEPC; diethylpyrocarbonate; KEGG C11592; MetaCyc DIETHYLPYROCARBONATE
E3040 (cpd08410): formula C16H17N3OS, charge 0, mass 299.0; SMILES CNc1nc2c(Cc3cccnc3)c(C)c(O)c(C)c2s1; InChIKey IONAQTGMWFXHIX-UHFFFAOYSA-N; KEGG C11593